# The Phosphotransferase System HPr (HPr) Family (TC 8.A.8)

Transporter Classification Database family. Class 8: Accessory Factors Involved in Transport; subclass 8.A: Auxiliary transport proteins. 7 transport systems.

8.A.8.1.1  HPr of the PTS Bacteria HPr of E. coli (P0AA04)
Protein: ptsH (P0AA04) - Phosphocarrier protein HPr - Escherichia coli (strain K12) - Cytoplasm
Structures: 1CM2, 1CM3, 1GGR, 1HDN, 1J6T, 1OPD, 1PFH, 1POH, 1VRC, 2JEL, 3CCD, 3EZA, 3EZB, 3EZE, 2LRK, 2LRL, 2XDF, 4XWJ, 5YA0, 5YA1, 5YA2, 6KCR
PMIDs: 2457575, 2411636, 2960675, 3290198, 9205837, 9278503, 16738553, 9868784, 9298646, 2261470, 8226757, 8784179, 3542036, 1751501, 1483471, 8158637, 7853396, 8868480, 10048929
Pfam: PF00381

8.A.8.1.2  HPr of the PTS (Araki et al., 2011)
Example: HPr of Rhodococcus jostii (Q0S1N3) [Bacteria]
Protein: Q0S1N3 - Phosphotransferase system, histidine-containing phosphocarrier protein - Rhodococcus sp. (strain RHA1)
PMIDs: 17030794
Pfam: PF00381

8.A.8.1.3  PTS phosphocarrier protein, HPr (based on homology)
Example: HPr of Haloterrigena turkmenica (D2RXA6) [Archaea]
Protein: D2RXA6 - Phosphotransferase system, phosphocarrier protein HPr - Haloterrigena turkmenica (strain ATCC 51198 / DSM 5511 / NCIMB 13204 / VKM B-1734)
PMIDs: 21304683
Pfam: PF00381

8.A.8.1.4  Phosphocarrier Protein, HPr. (functions with 4.A.2.1.15; Pickl et al., 2012).
Example: HPr of Haloferax volcanii (D4GYE3) [Archaea]
Protein: ptsH1 (D4GYE3) - Phosphocarrier protein HPr - Haloferax volcanii (strain ATCC 29605 / DSM 3757 / JCM 8879 / NBRC 14742 / NCIMB 2012 / VKM B-1768 / DS2) (Halobacterium volcanii)
PMIDs: 20333302
Pfam: PF00381

8.A.8.1.5  Phosphotransferase system, phosphocarrier protein HPr of 89 aas. This protein is encoded in the same operon with an Enzyme I (TC# 8.A.7.1.5) and the IIC and IID genes of a mannose-type PTS system (TC# 4.A.6.1.20).
Example: HPr of Caldithrix abyssi
Protein: H1XXZ0 - Phosphotransferase system, phosphocarrier protein HPr - Caldithrix abyssi DSM 13497 - Cytoplasm

8.A.8.1.6  HPr of an archaeal PTS of the mannose (Man) type; 90 aas.
Example: HPr of Thermofilum pendens
Protein: TPEN_RS05615 (A1RZ60) - Phosphotransferase system, phosphocarrier protein HPr - Thermofilum pendens (strain Hrk 5)

8.A.8.1.7  The phosphocarrierprotein of the PTS, HPr (PtsH) of 93 aas. In this organism and another Streptomyces species, S. lividans, HPr and Enzyme I are inducible by fructose (Titgemeyer et al. 1995), and they comprise a complete fructose phosphorylation and transport system (Parche et al. 1999). All pts related genes present in the S. coelicolor genome have been identifed, and in addition to the Fructose PTS described above, there are several other PTS enzyme II complexes, that transport other sugars (Parche et al. 1999) including N-acetylglucosamine which serves as a sensing device as well as a transporter/kinase for N-acetylglucosamine (see TC# 4.A.1.1.20) (Nothaft et al. 2010).
Example: HPr of Streptomyces coelicolor
Protein: ptsH (O50515) - Phosphocarrier protein HPr - Streptomyces coelicolor (strain ATCC BAA-471 / A3(2) / M145) - Cytoplasm